Module: Phthalate degradation, phthalate => protocatechuate
KEGG module M00623
Class: Pathway modules > Xenobiotics biodegradation > Aromatics degradation

[Reaction steps]
1) Phthalate => cis-4,5-Dihydroxycyclohexa-1(6),2-diene-1,2-dicarboxylate. Phthalate + Oxygen + NADH + H+ <=> cis-4,5-Dihydroxycyclohexa-1(6),2-diene-1,2-dicarboxylate + NAD+ (R03630, EC 1.14.12.7); catalysed by phthalate 4,5-dioxygenase (pht3, K18068), phthalate 4,5-dioxygenase reductase component (pht2, K18069).
2) cis-4,5-Dihydroxycyclohexa-1(6),2-diene-1,2-dicarboxylate => 4,5-Dihydroxyphthalate. cis-4,5-Dihydroxycyclohexa-1(6),2-diene-1,2-dicarboxylate + NAD+ <=> 4,5-Dihydroxyphthalate + NADH + H+ (R05275, EC 1.3.1.64); catalysed by phthalate 4,5-cis-dihydrodiol dehydrogenase (pht4, K18067).
3) 4,5-Dihydroxyphthalate => 3,4-Dihydroxybenzoate. 4,5-Dihydroxyphthalate <=> 3,4-Dihydroxybenzoate + CO2 (R01635, EC 4.1.1.55); catalysed by 4,5-dihydroxyphthalate decarboxylase (pht5, K04102).

[Required orthologs, block by block]
1) complex of phthalate 4,5-dioxygenase (pht3, K18068) + phthalate 4,5-dioxygenase reductase component (pht2, K18069)
2) phthalate 4,5-cis-dihydrodiol dehydrogenase (pht4, K18067)
3) 4,5-dihydroxyphthalate decarboxylase (pht5, K04102)

[Logical definition]
K18068+K18069 K18067 K04102

[Pathways]
- Polycyclic aromatic hydrocarbon degradation (map00624)
- Metabolic pathways (map01100)
- Microbial metabolism in diverse environments (map01120)
- Degradation of aromatic compounds (map01220)

[Reaction modules]
- RM004  Dihydroxylation of aromatic ring, type 1 (dioxygenase and dehydrogenase reactions)
